# salsolinol synthase
KEGG ortholog K27544
Symbol: UBCL1
EC: 3.5.99.12

Genes in model organisms:
  Rattus norvegicus (rat): Ubcl1
